MNXR195728: (-)-ephedrine dehydrogenase

Reaction: NADH (MNXM10) + (R)-2-methylimino-1-phenylpropan-1-ol (MNXM1369276) + 2 H(+) (MNXM1) = (1R,2S)-ephedrine (MNXM2881) + NAD(+) (MNXM8)
Mass and charge balanced.
Compounds:
- NADH (MNXM10; chebi:57945), C21H27N7O14P2, charge -2, SMILES NC(=O)C1=CN([C@@H]2O[C@H](COP(=O)([O-])OP(=O)([O-])OC[C@H]3O[C@@H](N4C=NC5=C4N=CN=C5N)[C@H](O)[C@@H]3O)[C@@H](O)[C@H]2O)C=CC1
- (R)-2-methylimino-1-phenylpropan-1-ol (MNXM1369276; chebi:16825), C10H13NO, charge 0, SMILES CN=C(C)[C@H](O)C1=CC=CC=C1
- H(+) (MNXM1; mnx:PROTON), H, charge 1, SMILES [H+]
- (1R,2S)-ephedrine (MNXM2881; chebi:57295), C10H16NO, charge 1, SMILES C[NH2+][C@@H](C)[C@H](O)C1=CC=CC=C1
- NAD(+) (MNXM8; chebi:57540), C21H26N7O14P2, charge -1, SMILES NC(=O)C1=CC=C[N+]([C@@H]2O[C@H](COP(=O)([O-])OP(=O)([O-])OC[C@H]3O[C@@H](N4C=NC5=C4N=CN=C5N)[C@H](O)[C@@H]3O)[C@@H](O)[C@H]2O)=C1
EC numbers: 1.5.1.18 ((-)-ephedrine dehydrogenase)

The same reaction in each source database:
- Rhea 16289: (1R,2S)-ephedrine + NAD(+) = (R)-2-methylimino-1-phenylpropan-1-ol + NADH + 2 H(+)
